RHEA:31067: 6-amino-2-oxohexanoate = Delta(1)-piperideine-2-carboxylate + H2O

Left side:
- 6-amino-2-oxohexanoate [6-amino-2-oxohexanoic acid zwitterion]: CHEBI:58183; formula C6H11NO3, charge 0; SMILES [NH3+]CCCCC(=O)C(=O)[O-]
Right side:
- Delta(1)-piperideine-2-carboxylate [1-piperideine-2-carboxylic acid zwitterion]: CHEBI:77631; formula C6H9NO2, charge 0; SMILES O=C([O-])C1=[NH+]CCCC1
- H2O [water]: CHEBI:15377; formula H2O, charge 0; SMILES O
Reaction SMILES (left to right): [NH3+]CCCCC(=O)C(=O)[O-]>>O=C([O-])C1=[NH+]CCCC1.[H]O[H]
Status: approved, chemically balanced.
Cross-references: KEGG R04175; MetaCyc RXN-8172
Comment: This reaction can occur spontaneously. L-lysine can act as an amine donor from the alpha or epsilon position for synthesis of non-canonical amino acids; the resulting keto-acid byproduct 6-amino-2-oxohexanoate undergoes nonenzymatic cyclization, providing thermodynamic driving force for the synthetic reaction. From Rocks et al., 2026 (PMID:41843673).

Literature: PMID:41843673
